EC 2.5.1.65: O-phosphoserine sulfhydrylase

Reaction catalysed:
- O-phospho-L-serine + hydrogen sulfide + H(+) = L-cysteine + phosphate
Other names: O-phosphoserine(thiol)-lyase
Comments:
- The enzyme from Aeropyrum pernix acts on both O-phospho-L-serine and O(3)-acetyl-L-serine, in contrast with EC 2.5.1.47, which acts only on O(3)-acetyl-L-serine.
Class: Transferases (EC 2.-.-.-) > Transferring alkyl or aryl groups, other than methyl groups (EC 2.5.-.-) > Transferring alkyl or aryl groups, other than methyl groups (EC 2.5.1.-)
Rhea reactions: O-phospho-L-serine + hydrogen sulfide + H(+) = L-cysteine + phosphate (RHEA:10252)
Cofactors recorded on its proteins: pyridoxal 5'-phosphate (2)
Pathways recorded on its proteins:
- Amino-acid biosynthesis; L-cysteine biosynthesis (1)
- Amino-acid biosynthesis; L-cysteine biosynthesis; L-cysteine from L-serine (1)

Swiss-Prot proteins (2 in 2 organisms):
- Aeropyrum pernix (strain ATCC 700893 / DSM 11879 / JCM 9820 / NBRC 100138 / K1): cysO (Q9YBL2)
- Mycobacterium tuberculosis (strain ATCC 25618 / H37Rv): cysK2 (Q79FV4)
